Caption: Lipid IVA biosynthesis, an attractive metabolic pathway for drug targeting. Structures correspond to candidate target proteins, LpxA, LpxC and LpxD. Representation of the most druggable pockets is shown in yellow within the structures. Green nodes indicate proteins that were top-ranked in our analyses. Conservation (in percent) of each protein in 38 pathogenic Kp genomes is also shown.
Paper: An integrative, multi-omics approach towards the prioritization of Klebsiella pneumoniae drug targets. Pablo Ivan Pereira Ramos, et al. Sci Rep. 2018;8:10755. PMC6050338, F5
Pathway figure: Lipid IVA biosynthesis, an attractive metabolic pathway for drug targeting
